Reaction: a dihydroceramide 1-phosphate (MNXM20960) + ADP (MNXM40333) = ATP (MNXM3) + Plant-Ceramides-I (MNXM680676)
Not balanced or not checked.

The same reaction in each source database:
- ModelSEED: ATP + Plant-Ceramides-I = ADP + H+ + Plant-Ceramide-Phosphate

Names: RXN-7799.c; ceramide kinase
EC numbers: 2.7.1.138 (ceramide kinase)
Source identifiers: ModelSEED rxn24451
MetaNetX MNXR177006
